Relations of Homo sapiens OR9K2 in Comparative Toxicogenomics Database, through Pathway Commons

OR9K2 is affected by aflatoxin B1 [PMID 27153756]; paracetamol [PMID 26690555]; valproic acid [PMID 29154799].